Regulon: NagR  regulon
Species: Xanthomonas campestris pv. campestris str. ATCC 33913
Database: CollecTF
Regulator gene: Q8P5C9

Repressed targets (4):
Operon XCC2886 to XCC2887
  - XCC2886: site GTTGACAACGCTGTCAAC at NC_003902.1:3414011-3414028, GUS reporter gene assay, Visual sequence inspection, PMID 20081036; site GTAGACAACGTTGTCAGC at NC_003902.1:3413724-3413741, GUS reporter gene assay, Visual sequence inspection, PMID 20081036
  - XCC2887
- XCC3408: site GCTGACAACGTTATCAGC at NC_003902.1:4060893-4060910, GUS reporter gene assay, Visual sequence inspection, PMID 20081036
- XCC2943: site ATTGACAGCGTTGTCATC at NC_003902.1:3498359-3498376, GUS reporter gene assay, Visual sequence inspection, PMID 20081036
